RHEA:16193: 2-haloacid dehalogenase (configuration-retaining)

Enzyme classification: EC 3.8.1.11, 2-haloacid dehalogenase (configuration-retaining)
Equation: an (R)-2-haloacid + H2O = a (2R)-2-hydroxycarboxylate + a halide anion + H(+)
Left side:
- an (R)-2-haloacid [(R)-2-halocarboxylic acid anion]: CHEBI:137406; formula C2HO2RX, charge -1; SMILES *C(*)C(=O)[O-]
- H2O [water]: CHEBI:15377; formula H2O, charge 0; SMILES O
Right side:
- a (2R)-2-hydroxycarboxylate [(2R)-2-hydroxy monocarboxylic acid anion]: CHEBI:58314; formula C2H2O3R, charge -1; SMILES [1*][C@@H](O)C(=O)[O-]
- a halide anion [halide anion]: CHEBI:16042; formula X, charge -1; SMILES [*-]
- H(+) [hydron]: CHEBI:15378; formula H, charge 1; SMILES [H+]
Reaction SMILES (left to right): *C(*)C(=O)[O-].[H]O[H]>>[1*][C@@H](O)C(=O)[O-].[*-].[H+]
Status: approved, chemically balanced.
Cross-references: MetaCyc RXN-6263; KEGG R07310
Comment: Published in: Soda, K., Kurihara, T., Liu, J.-Q., Nardi-Dei, V., Park, C., Miyagi, M., Tsunasawa, S. and Esaki, N. Bacterial 2-haloacid dehalogenases: Structures and catalytic properties. Pure Appl. Chem. 68 (1996) 2097–2103.

Literature: PMID:7142958
